4-(5-benzo(1,3)dioxol-5-yl-4-pyridin-2-yl-1H-imidazol-2-yl)benzamide (part 23 of 119)
Homo sapiens, Comparative Toxicogenomics Database, MeSH C459179

- [NOG protein co-treated with Phenylmercuric Acetate co-treated with dorsomorphin co-treated with 4-(5-benzo(1,3)dioxol-5-yl-4-pyridin-2-yl-1H-imidazol-2-yl)benzamide] results in increased expression of CSF2RA mRNA (PMID 27188386)
- [NOG protein co-treated with Valproic Acid co-treated with dorsomorphin co-treated with 4-(5-benzo(1,3)dioxol-5-yl-4-pyridin-2-yl-1H-imidazol-2-yl)benzamide] results in increased expression of CSF2RA mRNA (PMID 27188386)
- [NOG protein co-treated with Phenylmercuric Acetate co-treated with dorsomorphin co-treated with 4-(5-benzo(1,3)dioxol-5-yl-4-pyridin-2-yl-1H-imidazol-2-yl)benzamide] results in increased expression of CSGALNACT1 mRNA (PMID 27188386)
- [NOG protein co-treated with Valproic Acid co-treated with dorsomorphin co-treated with 4-(5-benzo(1,3)dioxol-5-yl-4-pyridin-2-yl-1H-imidazol-2-yl)benzamide] results in increased expression of CSGALNACT1 mRNA (PMID 27188386)
- [NOG protein co-treated with Valproic Acid co-treated with dorsomorphin co-treated with 4-(5-benzo(1,3)dioxol-5-yl-4-pyridin-2-yl-1H-imidazol-2-yl)benzamide] results in increased expression of CSH2 mRNA (PMID 27188386)
- [NOG protein co-treated with Valproic Acid co-treated with dorsomorphin co-treated with 4-(5-benzo(1,3)dioxol-5-yl-4-pyridin-2-yl-1H-imidazol-2-yl)benzamide] results in decreased expression of CSNK1A1 mRNA (PMID 27188386)
- [NOG protein co-treated with methylmercuric chloride co-treated with dorsomorphin co-treated with 4-(5-benzo(1,3)dioxol-5-yl-4-pyridin-2-yl-1H-imidazol-2-yl)benzamide] results in increased expression of CSNK1D mRNA (PMID 27188386)
- [NOG protein co-treated with Valproic Acid co-treated with dorsomorphin co-treated with 4-(5-benzo(1,3)dioxol-5-yl-4-pyridin-2-yl-1H-imidazol-2-yl)benzamide] results in decreased expression of CSNK1E mRNA (PMID 27188386)
- [NOG protein co-treated with methylmercuric chloride co-treated with dorsomorphin co-treated with 4-(5-benzo(1,3)dioxol-5-yl-4-pyridin-2-yl-1H-imidazol-2-yl)benzamide] results in increased expression of CSNK1G2 mRNA (PMID 27188386)
- [NOG protein co-treated with Valproic Acid co-treated with dorsomorphin co-treated with 4-(5-benzo(1,3)dioxol-5-yl-4-pyridin-2-yl-1H-imidazol-2-yl)benzamide] results in decreased expression of CSNK2A1 mRNA (PMID 27188386)
- [NOG protein co-treated with trichostatin A co-treated with dorsomorphin co-treated with 4-(5-benzo(1,3)dioxol-5-yl-4-pyridin-2-yl-1H-imidazol-2-yl)benzamide] results in decreased expression of CSNK2A2 mRNA (PMID 27188386)
- [NOG protein co-treated with mercuric bromide co-treated with dorsomorphin co-treated with 4-(5-benzo(1,3)dioxol-5-yl-4-pyridin-2-yl-1H-imidazol-2-yl)benzamide] results in decreased expression of CSPG5 mRNA (PMID 27188386)
- [NOG protein co-treated with Panobinostat co-treated with dorsomorphin co-treated with 4-(5-benzo(1,3)dioxol-5-yl-4-pyridin-2-yl-1H-imidazol-2-yl)benzamide] results in decreased expression of CSPG5 mRNA (PMID 27188386)
- [NOG protein co-treated with Phenylmercuric Acetate co-treated with dorsomorphin co-treated with 4-(5-benzo(1,3)dioxol-5-yl-4-pyridin-2-yl-1H-imidazol-2-yl)benzamide] results in decreased expression of CSPG5 mRNA (PMID 27188386)
- [NOG protein co-treated with Valproic Acid co-treated with dorsomorphin co-treated with 4-(5-benzo(1,3)dioxol-5-yl-4-pyridin-2-yl-1H-imidazol-2-yl)benzamide] results in increased expression of CSPP1 mRNA (PMID 27188386)
- [NOG protein co-treated with Phenylmercuric Acetate co-treated with dorsomorphin co-treated with 4-(5-benzo(1,3)dioxol-5-yl-4-pyridin-2-yl-1H-imidazol-2-yl)benzamide] results in increased expression of CSRNP1 mRNA (PMID 27188386)
- [NOG protein co-treated with entinostat co-treated with dorsomorphin co-treated with 4-(5-benzo(1,3)dioxol-5-yl-4-pyridin-2-yl-1H-imidazol-2-yl)benzamide] results in decreased expression of CSRNP3 mRNA (PMID 27188386)
- [NOG protein co-treated with methylmercuric chloride co-treated with dorsomorphin co-treated with 4-(5-benzo(1,3)dioxol-5-yl-4-pyridin-2-yl-1H-imidazol-2-yl)benzamide] results in decreased expression of CSRNP3 mRNA (PMID 27188386)
- [NOG protein co-treated with Panobinostat co-treated with dorsomorphin co-treated with 4-(5-benzo(1,3)dioxol-5-yl-4-pyridin-2-yl-1H-imidazol-2-yl)benzamide] results in decreased expression of CSRNP3 mRNA (PMID 27188386)
- [NOG protein co-treated with trichostatin A co-treated with dorsomorphin co-treated with 4-(5-benzo(1,3)dioxol-5-yl-4-pyridin-2-yl-1H-imidazol-2-yl)benzamide] results in decreased expression of CSRNP3 mRNA (PMID 27188386)
- [NOG protein co-treated with mercuric bromide co-treated with dorsomorphin co-treated with 4-(5-benzo(1,3)dioxol-5-yl-4-pyridin-2-yl-1H-imidazol-2-yl)benzamide] results in increased expression of CSRP1 mRNA (PMID 27188386)
- [NOG protein co-treated with Phenylmercuric Acetate co-treated with dorsomorphin co-treated with 4-(5-benzo(1,3)dioxol-5-yl-4-pyridin-2-yl-1H-imidazol-2-yl)benzamide] results in increased expression of CSRP1 mRNA (PMID 27188386)
- [NOG protein co-treated with trichostatin A co-treated with dorsomorphin co-treated with 4-(5-benzo(1,3)dioxol-5-yl-4-pyridin-2-yl-1H-imidazol-2-yl)benzamide] results in increased expression of CSRP1 mRNA (PMID 27188386)
- [NOG protein co-treated with Valproic Acid co-treated with dorsomorphin co-treated with 4-(5-benzo(1,3)dioxol-5-yl-4-pyridin-2-yl-1H-imidazol-2-yl)benzamide] results in increased expression of CSRP1 mRNA (PMID 27188386)
- [NOG protein co-treated with Vorinostat co-treated with dorsomorphin co-treated with 4-(5-benzo(1,3)dioxol-5-yl-4-pyridin-2-yl-1H-imidazol-2-yl)benzamide] results in increased expression of CSRP1 mRNA (PMID 27188386)
- [LDN 193189 co-treated with 4-(5-benzo(1,3)dioxol-5-yl-4-pyridin-2-yl-1H-imidazol-2-yl)benzamide co-treated with FGF2 protein] results in decreased expression of CSRP2 protein (PMID 37664457)
- [NOG protein co-treated with trichostatin A co-treated with dorsomorphin co-treated with 4-(5-benzo(1,3)dioxol-5-yl-4-pyridin-2-yl-1H-imidazol-2-yl)benzamide] results in decreased expression of CSRP2 mRNA (PMID 27188386)
- [NOG protein co-treated with mercuric bromide co-treated with dorsomorphin co-treated with 4-(5-benzo(1,3)dioxol-5-yl-4-pyridin-2-yl-1H-imidazol-2-yl)benzamide] results in increased expression of CST1 mRNA (PMID 27188386)
- [NOG protein co-treated with Phenylmercuric Acetate co-treated with dorsomorphin co-treated with 4-(5-benzo(1,3)dioxol-5-yl-4-pyridin-2-yl-1H-imidazol-2-yl)benzamide] results in increased expression of CST1 mRNA (PMID 27188386)
- [NOG protein co-treated with Phenylmercuric Acetate co-treated with dorsomorphin co-treated with 4-(5-benzo(1,3)dioxol-5-yl-4-pyridin-2-yl-1H-imidazol-2-yl)benzamide] results in increased expression of CST3 mRNA (PMID 27188386)
- [NOG protein co-treated with mercuric bromide co-treated with dorsomorphin co-treated with 4-(5-benzo(1,3)dioxol-5-yl-4-pyridin-2-yl-1H-imidazol-2-yl)benzamide] results in increased expression of CST4 mRNA (PMID 27188386)
- [NOG protein co-treated with Phenylmercuric Acetate co-treated with dorsomorphin co-treated with 4-(5-benzo(1,3)dioxol-5-yl-4-pyridin-2-yl-1H-imidazol-2-yl)benzamide] results in increased expression of CST4 mRNA (PMID 27188386)
- [NOG protein co-treated with entinostat co-treated with dorsomorphin co-treated with 4-(5-benzo(1,3)dioxol-5-yl-4-pyridin-2-yl-1H-imidazol-2-yl)benzamide] results in increased expression of CST6 mRNA (PMID 27188386)
- [NOG protein co-treated with Phenylmercuric Acetate co-treated with dorsomorphin co-treated with 4-(5-benzo(1,3)dioxol-5-yl-4-pyridin-2-yl-1H-imidazol-2-yl)benzamide] results in increased expression of CST6 mRNA (PMID 27188386)
- [NOG protein co-treated with Phenylmercuric Acetate co-treated with dorsomorphin co-treated with 4-(5-benzo(1,3)dioxol-5-yl-4-pyridin-2-yl-1H-imidazol-2-yl)benzamide] results in increased expression of CSTA mRNA (PMID 27188386)
- [NOG protein co-treated with Phenylmercuric Acetate co-treated with dorsomorphin co-treated with 4-(5-benzo(1,3)dioxol-5-yl-4-pyridin-2-yl-1H-imidazol-2-yl)benzamide] results in decreased expression of CSTF2T mRNA (PMID 27188386)
- [NOG protein co-treated with trichostatin A co-treated with dorsomorphin co-treated with 4-(5-benzo(1,3)dioxol-5-yl-4-pyridin-2-yl-1H-imidazol-2-yl)benzamide] results in decreased expression of CSTF2T mRNA (PMID 27188386)
- [NOG protein co-treated with Valproic Acid co-treated with dorsomorphin co-treated with 4-(5-benzo(1,3)dioxol-5-yl-4-pyridin-2-yl-1H-imidazol-2-yl)benzamide] results in decreased expression of CSTF2T mRNA (PMID 27188386)
- [LDN 193189 co-treated with 4-(5-benzo(1,3)dioxol-5-yl-4-pyridin-2-yl-1H-imidazol-2-yl)benzamide co-treated with FGF2 protein] results in increased expression of CTBP1 protein (PMID 37664457)
- [NOG protein co-treated with entinostat co-treated with dorsomorphin co-treated with 4-(5-benzo(1,3)dioxol-5-yl-4-pyridin-2-yl-1H-imidazol-2-yl)benzamide] results in increased expression of CTBP2 mRNA (PMID 27188386)
- [NOG protein co-treated with trichostatin A co-treated with dorsomorphin co-treated with 4-(5-benzo(1,3)dioxol-5-yl-4-pyridin-2-yl-1H-imidazol-2-yl)benzamide] results in decreased expression of CTBS mRNA (PMID 27188386)
- [NOG protein co-treated with p-Chloromercuribenzoic Acid co-treated with dorsomorphin co-treated with 4-(5-benzo(1,3)dioxol-5-yl-4-pyridin-2-yl-1H-imidazol-2-yl)benzamide] results in decreased expression of CTC1 mRNA (PMID 27188386)
- [NOG protein co-treated with p-Chloromercuribenzoic Acid co-treated with dorsomorphin co-treated with 4-(5-benzo(1,3)dioxol-5-yl-4-pyridin-2-yl-1H-imidazol-2-yl)benzamide] results in increased expression of CTCFL mRNA (PMID 27188386)
- [NOG protein co-treated with mercuric bromide co-treated with dorsomorphin co-treated with 4-(5-benzo(1,3)dioxol-5-yl-4-pyridin-2-yl-1H-imidazol-2-yl)benzamide] results in decreased expression of CTDSP1 mRNA (PMID 27188386)
- [NOG protein co-treated with p-Chloromercuribenzoic Acid co-treated with dorsomorphin co-treated with 4-(5-benzo(1,3)dioxol-5-yl-4-pyridin-2-yl-1H-imidazol-2-yl)benzamide] results in decreased expression of CTDSP1 mRNA (PMID 27188386)
- [NOG protein co-treated with Phenylmercuric Acetate co-treated with dorsomorphin co-treated with 4-(5-benzo(1,3)dioxol-5-yl-4-pyridin-2-yl-1H-imidazol-2-yl)benzamide] results in decreased expression of CTDSP1 mRNA (PMID 27188386)
- [NOG protein co-treated with Phenylmercuric Acetate co-treated with dorsomorphin co-treated with 4-(5-benzo(1,3)dioxol-5-yl-4-pyridin-2-yl-1H-imidazol-2-yl)benzamide] results in decreased expression of CTDSP2 mRNA (PMID 27188386)
- [NOG protein co-treated with Valproic Acid co-treated with dorsomorphin co-treated with 4-(5-benzo(1,3)dioxol-5-yl-4-pyridin-2-yl-1H-imidazol-2-yl)benzamide] results in increased expression of CTDSPL mRNA (PMID 27188386)
- [NOG protein co-treated with Phenylmercuric Acetate co-treated with dorsomorphin co-treated with 4-(5-benzo(1,3)dioxol-5-yl-4-pyridin-2-yl-1H-imidazol-2-yl)benzamide] results in decreased expression of CTDSPL2 mRNA (PMID 27188386)
- [NOG protein co-treated with trichostatin A co-treated with dorsomorphin co-treated with 4-(5-benzo(1,3)dioxol-5-yl-4-pyridin-2-yl-1H-imidazol-2-yl)benzamide] results in decreased expression of CTDSPL2 mRNA (PMID 27188386)
- [NOG protein co-treated with mercuric bromide co-treated with dorsomorphin co-treated with 4-(5-benzo(1,3)dioxol-5-yl-4-pyridin-2-yl-1H-imidazol-2-yl)benzamide] results in increased expression of CTH mRNA (PMID 27188386)
- [NOG protein co-treated with p-Chloromercuribenzoic Acid co-treated with dorsomorphin co-treated with 4-(5-benzo(1,3)dioxol-5-yl-4-pyridin-2-yl-1H-imidazol-2-yl)benzamide] results in increased expression of CTH mRNA (PMID 27188386)
- [NOG protein co-treated with belinostat co-treated with dorsomorphin co-treated with 4-(5-benzo(1,3)dioxol-5-yl-4-pyridin-2-yl-1H-imidazol-2-yl)benzamide] results in increased expression of CTHRC1 mRNA (PMID 27188386)
- [NOG protein co-treated with mercuric bromide co-treated with dorsomorphin co-treated with 4-(5-benzo(1,3)dioxol-5-yl-4-pyridin-2-yl-1H-imidazol-2-yl)benzamide] results in increased expression of CTHRC1 mRNA (PMID 27188386)
- [NOG protein co-treated with Panobinostat co-treated with dorsomorphin co-treated with 4-(5-benzo(1,3)dioxol-5-yl-4-pyridin-2-yl-1H-imidazol-2-yl)benzamide] results in increased expression of CTHRC1 mRNA (PMID 27188386)
- [NOG protein co-treated with Phenylmercuric Acetate co-treated with dorsomorphin co-treated with 4-(5-benzo(1,3)dioxol-5-yl-4-pyridin-2-yl-1H-imidazol-2-yl)benzamide] results in increased expression of CTHRC1 mRNA (PMID 27188386)
- [NOG protein co-treated with trichostatin A co-treated with dorsomorphin co-treated with 4-(5-benzo(1,3)dioxol-5-yl-4-pyridin-2-yl-1H-imidazol-2-yl)benzamide] results in increased expression of CTHRC1 mRNA (PMID 27188386)
- [NOG protein co-treated with Valproic Acid co-treated with dorsomorphin co-treated with 4-(5-benzo(1,3)dioxol-5-yl-4-pyridin-2-yl-1H-imidazol-2-yl)benzamide] results in increased expression of CTHRC1 mRNA (PMID 27188386)
- [NOG protein co-treated with Vorinostat co-treated with dorsomorphin co-treated with 4-(5-benzo(1,3)dioxol-5-yl-4-pyridin-2-yl-1H-imidazol-2-yl)benzamide] results in increased expression of CTHRC1 mRNA (PMID 27188386)
- [NOG protein co-treated with entinostat co-treated with dorsomorphin co-treated with 4-(5-benzo(1,3)dioxol-5-yl-4-pyridin-2-yl-1H-imidazol-2-yl)benzamide] results in decreased expression of CTNNA2 mRNA (PMID 27188386)
- [NOG protein co-treated with Phenylmercuric Acetate co-treated with dorsomorphin co-treated with 4-(5-benzo(1,3)dioxol-5-yl-4-pyridin-2-yl-1H-imidazol-2-yl)benzamide] results in decreased expression of CTNNA2 mRNA (PMID 27188386)
- [LDN 193189 co-treated with 4-(5-benzo(1,3)dioxol-5-yl-4-pyridin-2-yl-1H-imidazol-2-yl)benzamide co-treated with FGF2 protein] results in increased expression of CTNNB1 protein (PMID 37664457)
- [NOG protein co-treated with Phenylmercuric Acetate co-treated with dorsomorphin co-treated with 4-(5-benzo(1,3)dioxol-5-yl-4-pyridin-2-yl-1H-imidazol-2-yl)benzamide] results in increased expression of CTNNB1 mRNA (PMID 27188386)
- [NOG protein co-treated with trichostatin A co-treated with dorsomorphin co-treated with 4-(5-benzo(1,3)dioxol-5-yl-4-pyridin-2-yl-1H-imidazol-2-yl)benzamide] results in increased expression of CTNNB1 mRNA (PMID 27188386)
- [NOG protein co-treated with Valproic Acid co-treated with dorsomorphin co-treated with 4-(5-benzo(1,3)dioxol-5-yl-4-pyridin-2-yl-1H-imidazol-2-yl)benzamide] results in increased expression of CTNNB1 mRNA (PMID 27188386)
- [NOG protein co-treated with entinostat co-treated with dorsomorphin co-treated with 4-(5-benzo(1,3)dioxol-5-yl-4-pyridin-2-yl-1H-imidazol-2-yl)benzamide] results in decreased expression of CTNNBIP1 mRNA (PMID 27188386)
- [NOG protein co-treated with Phenylmercuric Acetate co-treated with dorsomorphin co-treated with 4-(5-benzo(1,3)dioxol-5-yl-4-pyridin-2-yl-1H-imidazol-2-yl)benzamide] results in decreased expression of CTNNBIP1 mRNA (PMID 27188386)
- [LDN 193189 co-treated with 4-(5-benzo(1,3)dioxol-5-yl-4-pyridin-2-yl-1H-imidazol-2-yl)benzamide co-treated with FGF2 protein] results in increased expression of CTNNBL1 protein (PMID 37664457)
- [NOG protein co-treated with entinostat co-treated with dorsomorphin co-treated with 4-(5-benzo(1,3)dioxol-5-yl-4-pyridin-2-yl-1H-imidazol-2-yl)benzamide] results in decreased expression of CTNND2 mRNA (PMID 27188386)
- [NOG protein co-treated with mercuric bromide co-treated with dorsomorphin co-treated with 4-(5-benzo(1,3)dioxol-5-yl-4-pyridin-2-yl-1H-imidazol-2-yl)benzamide] results in decreased expression of CTNND2 mRNA (PMID 27188386)
- [NOG protein co-treated with Panobinostat co-treated with dorsomorphin co-treated with 4-(5-benzo(1,3)dioxol-5-yl-4-pyridin-2-yl-1H-imidazol-2-yl)benzamide] results in decreased expression of CTNND2 mRNA (PMID 27188386)
- [NOG protein co-treated with p-Chloromercuribenzoic Acid co-treated with dorsomorphin co-treated with 4-(5-benzo(1,3)dioxol-5-yl-4-pyridin-2-yl-1H-imidazol-2-yl)benzamide] results in decreased expression of CTNND2 mRNA (PMID 27188386)
- [NOG protein co-treated with Phenylmercuric Acetate co-treated with dorsomorphin co-treated with 4-(5-benzo(1,3)dioxol-5-yl-4-pyridin-2-yl-1H-imidazol-2-yl)benzamide] results in decreased expression of CTNND2 mRNA (PMID 27188386)
- [NOG protein co-treated with trichostatin A co-treated with dorsomorphin co-treated with 4-(5-benzo(1,3)dioxol-5-yl-4-pyridin-2-yl-1H-imidazol-2-yl)benzamide] results in decreased expression of CTNND2 mRNA (PMID 27188386)
- [NOG protein co-treated with Valproic Acid co-treated with dorsomorphin co-treated with 4-(5-benzo(1,3)dioxol-5-yl-4-pyridin-2-yl-1H-imidazol-2-yl)benzamide] results in decreased expression of CTNND2 mRNA (PMID 27188386)
- [NOG protein co-treated with Vorinostat co-treated with dorsomorphin co-treated with 4-(5-benzo(1,3)dioxol-5-yl-4-pyridin-2-yl-1H-imidazol-2-yl)benzamide] results in decreased expression of CTNND2 mRNA (PMID 27188386)
- [NOG protein co-treated with trichostatin A co-treated with dorsomorphin co-treated with 4-(5-benzo(1,3)dioxol-5-yl-4-pyridin-2-yl-1H-imidazol-2-yl)benzamide] results in decreased expression of CTPS2 mRNA (PMID 27188386)
- [NOG protein co-treated with Valproic Acid co-treated with dorsomorphin co-treated with 4-(5-benzo(1,3)dioxol-5-yl-4-pyridin-2-yl-1H-imidazol-2-yl)benzamide] results in decreased expression of CTPS2 mRNA (PMID 27188386)
- [LDN 193189 co-treated with 4-(5-benzo(1,3)dioxol-5-yl-4-pyridin-2-yl-1H-imidazol-2-yl)benzamide co-treated with FGF2 protein] results in increased expression of CTSB protein (PMID 37664457)
- [NOG protein co-treated with Phenylmercuric Acetate co-treated with dorsomorphin co-treated with 4-(5-benzo(1,3)dioxol-5-yl-4-pyridin-2-yl-1H-imidazol-2-yl)benzamide] results in increased expression of CTSB mRNA (PMID 27188386)
- [LDN 193189 co-treated with 4-(5-benzo(1,3)dioxol-5-yl-4-pyridin-2-yl-1H-imidazol-2-yl)benzamide co-treated with FGF2 protein] results in decreased expression of CTSC protein (PMID 37664457)
- [NOG protein co-treated with entinostat co-treated with dorsomorphin co-treated with 4-(5-benzo(1,3)dioxol-5-yl-4-pyridin-2-yl-1H-imidazol-2-yl)benzamide] results in increased expression of CTSC mRNA (PMID 27188386)
- [NOG protein co-treated with methylmercuric chloride co-treated with dorsomorphin co-treated with 4-(5-benzo(1,3)dioxol-5-yl-4-pyridin-2-yl-1H-imidazol-2-yl)benzamide] results in increased expression of CTSC mRNA (PMID 27188386)
- [NOG protein co-treated with Phenylmercuric Acetate co-treated with dorsomorphin co-treated with 4-(5-benzo(1,3)dioxol-5-yl-4-pyridin-2-yl-1H-imidazol-2-yl)benzamide] results in increased expression of CTSC mRNA (PMID 27188386)
- [NOG protein co-treated with trichostatin A co-treated with dorsomorphin co-treated with 4-(5-benzo(1,3)dioxol-5-yl-4-pyridin-2-yl-1H-imidazol-2-yl)benzamide] results in increased expression of CTSC mRNA (PMID 27188386)
- [NOG protein co-treated with Valproic Acid co-treated with dorsomorphin co-treated with 4-(5-benzo(1,3)dioxol-5-yl-4-pyridin-2-yl-1H-imidazol-2-yl)benzamide] results in increased expression of CTSC mRNA (PMID 27188386)
- [NOG protein co-treated with Vorinostat co-treated with dorsomorphin co-treated with 4-(5-benzo(1,3)dioxol-5-yl-4-pyridin-2-yl-1H-imidazol-2-yl)benzamide] results in increased expression of CTSC mRNA (PMID 27188386)
- [NOG protein co-treated with Phenylmercuric Acetate co-treated with dorsomorphin co-treated with 4-(5-benzo(1,3)dioxol-5-yl-4-pyridin-2-yl-1H-imidazol-2-yl)benzamide] results in increased expression of CTSD mRNA (PMID 27188386)
- [NOG protein co-treated with Valproic Acid co-treated with dorsomorphin co-treated with 4-(5-benzo(1,3)dioxol-5-yl-4-pyridin-2-yl-1H-imidazol-2-yl)benzamide] results in increased expression of CTSH mRNA (PMID 27188386)
- [NOG protein co-treated with Phenylmercuric Acetate co-treated with dorsomorphin co-treated with 4-(5-benzo(1,3)dioxol-5-yl-4-pyridin-2-yl-1H-imidazol-2-yl)benzamide] results in increased expression of CTSL mRNA (PMID 27188386)
- [NOG protein co-treated with Valproic Acid co-treated with dorsomorphin co-treated with 4-(5-benzo(1,3)dioxol-5-yl-4-pyridin-2-yl-1H-imidazol-2-yl)benzamide] results in increased expression of CTSL mRNA (PMID 27188386)
- [NOG protein co-treated with Valproic Acid co-treated with dorsomorphin co-treated with 4-(5-benzo(1,3)dioxol-5-yl-4-pyridin-2-yl-1H-imidazol-2-yl)benzamide] results in increased expression of CTSLP8 mRNA (PMID 27188386)
- [NOG protein co-treated with Valproic Acid co-treated with dorsomorphin co-treated with 4-(5-benzo(1,3)dioxol-5-yl-4-pyridin-2-yl-1H-imidazol-2-yl)benzamide] results in decreased expression of CTSO mRNA (PMID 27188386)
- [NOG protein co-treated with Vorinostat co-treated with dorsomorphin co-treated with 4-(5-benzo(1,3)dioxol-5-yl-4-pyridin-2-yl-1H-imidazol-2-yl)benzamide] results in increased expression of CTSO mRNA (PMID 27188386)
- [NOG protein co-treated with entinostat co-treated with dorsomorphin co-treated with 4-(5-benzo(1,3)dioxol-5-yl-4-pyridin-2-yl-1H-imidazol-2-yl)benzamide] results in increased expression of CTSV mRNA (PMID 27188386)
- [NOG protein co-treated with mercuric bromide co-treated with dorsomorphin co-treated with 4-(5-benzo(1,3)dioxol-5-yl-4-pyridin-2-yl-1H-imidazol-2-yl)benzamide] results in increased expression of CTSV mRNA (PMID 27188386)
- [NOG protein co-treated with Panobinostat co-treated with dorsomorphin co-treated with 4-(5-benzo(1,3)dioxol-5-yl-4-pyridin-2-yl-1H-imidazol-2-yl)benzamide] results in increased expression of CTSV mRNA (PMID 27188386)
- [NOG protein co-treated with Phenylmercuric Acetate co-treated with dorsomorphin co-treated with 4-(5-benzo(1,3)dioxol-5-yl-4-pyridin-2-yl-1H-imidazol-2-yl)benzamide] results in increased expression of CTSV mRNA (PMID 27188386)
- [NOG protein co-treated with trichostatin A co-treated with dorsomorphin co-treated with 4-(5-benzo(1,3)dioxol-5-yl-4-pyridin-2-yl-1H-imidazol-2-yl)benzamide] results in increased expression of CTSV mRNA (PMID 27188386)
- [NOG protein co-treated with Valproic Acid co-treated with dorsomorphin co-treated with 4-(5-benzo(1,3)dioxol-5-yl-4-pyridin-2-yl-1H-imidazol-2-yl)benzamide] results in increased expression of CTSV mRNA (PMID 27188386)
- [NOG protein co-treated with trichostatin A co-treated with dorsomorphin co-treated with 4-(5-benzo(1,3)dioxol-5-yl-4-pyridin-2-yl-1H-imidazol-2-yl)benzamide] results in increased expression of CTSZ mRNA (PMID 27188386)
- [LDN 193189 co-treated with 4-(5-benzo(1,3)dioxol-5-yl-4-pyridin-2-yl-1H-imidazol-2-yl)benzamide co-treated with FGF2 protein] results in decreased expression of CTTN protein (PMID 37664457)
- [NOG protein co-treated with Phenylmercuric Acetate co-treated with dorsomorphin co-treated with 4-(5-benzo(1,3)dioxol-5-yl-4-pyridin-2-yl-1H-imidazol-2-yl)benzamide] results in increased expression of CTTN mRNA (PMID 27188386)
- [NOG protein co-treated with Vorinostat co-treated with dorsomorphin co-treated with 4-(5-benzo(1,3)dioxol-5-yl-4-pyridin-2-yl-1H-imidazol-2-yl)benzamide] results in decreased expression of CTTNBP2NL mRNA (PMID 27188386)
- [LDN 193189 co-treated with 4-(5-benzo(1,3)dioxol-5-yl-4-pyridin-2-yl-1H-imidazol-2-yl)benzamide co-treated with FGF2 protein] results in increased expression of CUL2 protein (PMID 37664457)
- [LDN 193189 co-treated with 4-(5-benzo(1,3)dioxol-5-yl-4-pyridin-2-yl-1H-imidazol-2-yl)benzamide co-treated with FGF2 protein] results in increased expression of CUL3 protein (PMID 37664457)
- [NOG protein co-treated with entinostat co-treated with dorsomorphin co-treated with 4-(5-benzo(1,3)dioxol-5-yl-4-pyridin-2-yl-1H-imidazol-2-yl)benzamide] results in decreased expression of CUL3 mRNA (PMID 27188386)
- [NOG protein co-treated with mercuric bromide co-treated with dorsomorphin co-treated with 4-(5-benzo(1,3)dioxol-5-yl-4-pyridin-2-yl-1H-imidazol-2-yl)benzamide] results in decreased expression of CUL3 mRNA (PMID 27188386)
- [NOG protein co-treated with Panobinostat co-treated with dorsomorphin co-treated with 4-(5-benzo(1,3)dioxol-5-yl-4-pyridin-2-yl-1H-imidazol-2-yl)benzamide] results in decreased expression of CUL3 mRNA (PMID 27188386)
- [NOG protein co-treated with Phenylmercuric Acetate co-treated with dorsomorphin co-treated with 4-(5-benzo(1,3)dioxol-5-yl-4-pyridin-2-yl-1H-imidazol-2-yl)benzamide] results in decreased expression of CUL3 mRNA (PMID 27188386)
- [NOG protein co-treated with trichostatin A co-treated with dorsomorphin co-treated with 4-(5-benzo(1,3)dioxol-5-yl-4-pyridin-2-yl-1H-imidazol-2-yl)benzamide] results in decreased expression of CUL3 mRNA (PMID 27188386)
- [NOG protein co-treated with Valproic Acid co-treated with dorsomorphin co-treated with 4-(5-benzo(1,3)dioxol-5-yl-4-pyridin-2-yl-1H-imidazol-2-yl)benzamide] results in decreased expression of CUL3 mRNA (PMID 27188386)
- [NOG protein co-treated with trichostatin A co-treated with dorsomorphin co-treated with 4-(5-benzo(1,3)dioxol-5-yl-4-pyridin-2-yl-1H-imidazol-2-yl)benzamide] results in decreased expression of CUL4B mRNA (PMID 27188386)
- [NOG protein co-treated with Phenylmercuric Acetate co-treated with dorsomorphin co-treated with 4-(5-benzo(1,3)dioxol-5-yl-4-pyridin-2-yl-1H-imidazol-2-yl)benzamide] results in increased expression of CUL5 mRNA (PMID 27188386)
- [NOG protein co-treated with mercuric bromide co-treated with dorsomorphin co-treated with 4-(5-benzo(1,3)dioxol-5-yl-4-pyridin-2-yl-1H-imidazol-2-yl)benzamide] results in decreased expression of CUTALP mRNA (PMID 27188386)
- [NOG protein co-treated with Phenylmercuric Acetate co-treated with dorsomorphin co-treated with 4-(5-benzo(1,3)dioxol-5-yl-4-pyridin-2-yl-1H-imidazol-2-yl)benzamide] results in decreased expression of CUTALP mRNA (PMID 27188386)
- [NOG protein co-treated with trichostatin A co-treated with dorsomorphin co-treated with 4-(5-benzo(1,3)dioxol-5-yl-4-pyridin-2-yl-1H-imidazol-2-yl)benzamide] results in decreased expression of CUX1 mRNA (PMID 27188386)
- [NOG protein co-treated with trichostatin A co-treated with dorsomorphin co-treated with 4-(5-benzo(1,3)dioxol-5-yl-4-pyridin-2-yl-1H-imidazol-2-yl)benzamide] results in decreased expression of CUX2 mRNA (PMID 27188386)
- [NOG protein co-treated with Valproic Acid co-treated with dorsomorphin co-treated with 4-(5-benzo(1,3)dioxol-5-yl-4-pyridin-2-yl-1H-imidazol-2-yl)benzamide] results in decreased expression of CUX2 mRNA (PMID 27188386)
- [NOG protein co-treated with entinostat co-treated with dorsomorphin co-treated with 4-(5-benzo(1,3)dioxol-5-yl-4-pyridin-2-yl-1H-imidazol-2-yl)benzamide] results in increased expression of CUZD1 mRNA (PMID 27188386)
- [NOG protein co-treated with p-Chloromercuribenzoic Acid co-treated with dorsomorphin co-treated with 4-(5-benzo(1,3)dioxol-5-yl-4-pyridin-2-yl-1H-imidazol-2-yl)benzamide] results in decreased expression of CUZD1 mRNA (PMID 27188386)
- [NOG protein co-treated with Phenylmercuric Acetate co-treated with dorsomorphin co-treated with 4-(5-benzo(1,3)dioxol-5-yl-4-pyridin-2-yl-1H-imidazol-2-yl)benzamide] results in increased expression of CUZD1 mRNA (PMID 27188386)
- [NOG protein co-treated with Valproic Acid co-treated with dorsomorphin co-treated with 4-(5-benzo(1,3)dioxol-5-yl-4-pyridin-2-yl-1H-imidazol-2-yl)benzamide] results in increased expression of CUZD1 mRNA (PMID 27188386)
- [NOG protein co-treated with Phenylmercuric Acetate co-treated with dorsomorphin co-treated with 4-(5-benzo(1,3)dioxol-5-yl-4-pyridin-2-yl-1H-imidazol-2-yl)benzamide] results in decreased expression of CWC22 mRNA (PMID 27188386)
- [NOG protein co-treated with trichostatin A co-treated with dorsomorphin co-treated with 4-(5-benzo(1,3)dioxol-5-yl-4-pyridin-2-yl-1H-imidazol-2-yl)benzamide] results in decreased expression of CWC22 mRNA (PMID 27188386)
- [NOG protein co-treated with Valproic Acid co-treated with dorsomorphin co-treated with 4-(5-benzo(1,3)dioxol-5-yl-4-pyridin-2-yl-1H-imidazol-2-yl)benzamide] results in decreased expression of CWC22 mRNA (PMID 27188386)
- [NOG protein co-treated with Panobinostat co-treated with dorsomorphin co-treated with 4-(5-benzo(1,3)dioxol-5-yl-4-pyridin-2-yl-1H-imidazol-2-yl)benzamide] results in increased expression of CX3CL1 mRNA (PMID 27188386)
- [NOG protein co-treated with trichostatin A co-treated with dorsomorphin co-treated with 4-(5-benzo(1,3)dioxol-5-yl-4-pyridin-2-yl-1H-imidazol-2-yl)benzamide] results in decreased expression of CXADR mRNA (PMID 27188386)
- [NOG protein co-treated with belinostat co-treated with dorsomorphin co-treated with 4-(5-benzo(1,3)dioxol-5-yl-4-pyridin-2-yl-1H-imidazol-2-yl)benzamide] results in increased expression of CXCL12 mRNA (PMID 27188386)
- [NOG protein co-treated with entinostat co-treated with dorsomorphin co-treated with 4-(5-benzo(1,3)dioxol-5-yl-4-pyridin-2-yl-1H-imidazol-2-yl)benzamide] results in increased expression of CXCL12 mRNA (PMID 27188386)
- [NOG protein co-treated with Panobinostat co-treated with dorsomorphin co-treated with 4-(5-benzo(1,3)dioxol-5-yl-4-pyridin-2-yl-1H-imidazol-2-yl)benzamide] results in increased expression of CXCL12 mRNA (PMID 27188386)
- [NOG protein co-treated with trichostatin A co-treated with dorsomorphin co-treated with 4-(5-benzo(1,3)dioxol-5-yl-4-pyridin-2-yl-1H-imidazol-2-yl)benzamide] results in increased expression of CXCL12 mRNA (PMID 27188386)
- [NOG protein co-treated with Valproic Acid co-treated with dorsomorphin co-treated with 4-(5-benzo(1,3)dioxol-5-yl-4-pyridin-2-yl-1H-imidazol-2-yl)benzamide] results in increased expression of CXCL12 mRNA (PMID 27188386)
- [NOG protein co-treated with Vorinostat co-treated with dorsomorphin co-treated with 4-(5-benzo(1,3)dioxol-5-yl-4-pyridin-2-yl-1H-imidazol-2-yl)benzamide] results in increased expression of CXCL12 mRNA (PMID 27188386)
